Saccharomyces cerevisiae S288C: enzymatic reactions outside pathways, EC 5.1

Source: YeastCyc

Reactions:
- α-D-glucose 6-phosphate <=> β-D-glucose 6-phosphate (EC 5.1.3.15; GLUCOSE-6-PHOSPHATE-1-EPIMERASE-RXN; spontaneous)
   enzyme: D-glucose 6-phosphate 1-epimerase, encoded by YMR099C; evidence: experimental, PMID 16857670
- α-D-galactose 6-phosphate <=> β-D-galactose 6-phosphate (EC 5.1.3; RXN-14816; spontaneous)
   enzyme: D-galactose 6-phosphate 1-epimerase, encoded by YMR099C; evidence: experimental, PMID 16857670
- α-D-mannopyranose 6-phosphate <=> β-D-mannopyranose 6-phosphate (EC 5.1.3; RXN-14815; spontaneous)
   enzyme: D-mannose 6-phosphate 1-epimerase, encoded by YMR099C; evidence: experimental, PMID 16857670
